Mrpl27 (MGI:MGI:2137224)
Organism: Mus musculus
Type: Gene Ontology causal activity model

Annotated activities:
- Mrpl27 acts causally upstream of or within translation [GO_REF:0000008]
- Mrpl27 has structural constituent of ribosome [GO_REF:0000008]
Other statements:
- Mrpl27 (located in mitochondrion (part of brain)) [PMID 14651853]
- Mrpl27 (located in mitochondrion (part of heart)) [PMID 14651853]
- Mrpl27 (located in mitochondrion (part of liver)) [PMID 14651853]
- Mrpl27 (located in mitochondrion (part of metanephros)) [PMID 14651853]
- Mrpl27 (located in mitochondrion) [PMID 18614015]
- Mrpl27 (part of mitochondrial large ribosomal subunit) [GO_REF:0000008]